Text mining of the figure suggests these Homo sapiens genes: CCND1, CDKN1A, TCEAL1, NSG1, H3P16, PRKCA, BCL2

Caption: The mechanisms of GSK-J4-induced cell cycle arrest, cell apoptosis and PKC-α/p-Bcl2 pathway inhibition. GSK-J4 induces S phase arrest and cell apoptosis through ER stress, and inhibits PKC-α/p-Bcl2 pathway by stimulating ER stress
Paper: GSK-J4 induces cell cycle arrest and apoptosis via ER stress and the synergism between GSK-J4 and decitabine in acute myeloid leukemia KG-1a cells. Xuan Chu, et al. Cancer Cell Int. 2020;20:209. PMC7268296, F8
Pathway figure: Mechanisms of GSK-J4-induced cell cycle arrest, cell apoptosis and PKCA/p-Bcl2 pathway inhibition
